Reaction: CO2 + 2-(alpha-Hydroxyethyl)thiamine diphosphate <-> Pyruvate + Thiamine diphosphate (SABIO-RK)

Escherichia coli: pyruvate dehydrogenase (acetyl-transferring) (EC 1.2.4.1), aceE (P0AFG8). Source: Effect of substitutions in the thiamin diphosphate-magnesium fold on the activation of the pyruvate dehydrogenase complex from Escherichia coli by cofactors and substrate (PMID 8969175).
  Pyruvate + Thiamine diphosphate => CO2 + 2-(alpha-Hydroxyethyl)thiamine diphosphate; rate law Hill Cooperativity; pH 7.7, 27 °C; S_half(Thiamine diphosphate) 0.00017 M, Hill coefficient(Thiamine diphosphate) 1.3, concentration(Pyruvate) 0.005 M
  Pyruvate + Thiamine diphosphate => CO2 + 2-(alpha-Hydroxyethyl)thiamine diphosphate; rate law Hill Cooperativity; pH 7.7, 27 °C; Hill coefficient(Thiamine diphosphate) 1, S_half(Thiamine diphosphate) 3.4e-05 M, concentration(Pyruvate) 0.005 M
  Thiamine diphosphate + Pyruvate => CO2 + 2-(alpha-Hydroxyethyl)thiamine diphosphate; rate law Hill Cooperativity; pH 7.7, 27 °C; concentration(Pyruvate) 0.005 M, S_half(Thiamine diphosphate) 0.00019 M, Hill coefficient(Thiamine diphosphate) 1.2
  Thiamine diphosphate + Pyruvate => 2-(alpha-Hydroxyethyl)thiamine diphosphate + CO2; rate law Hill Cooperativity; pH 7.7, 27 °C; Hill coefficient(Pyruvate) 1, concentration(Thiamine diphosphate) 0.0002 M, S_half(Pyruvate) 0.00011 M, concentration(Pyruvate) 0 to 2.5
Geobacillus stearothermophilus: pyruvate dehydrogenase (acetyl-transferring) (EC 1.2.4.1), pdhA (P21873), pdhB (P21874), pdhA (P21873). Source: Site-directed mutagenesis of a loop at the active site of E1 (alpha2beta2) of the pyruvate dehydrogenase complex. A possible common sequence motif (PMID 12603319).
  Pyruvate + Thiamine diphosphate => 2-(alpha-Hydroxyethyl)thiamine diphosphate + CO2; concentration(Thiamine diphosphate) 0.0002 M, concentration(Pyruvate) 2e-07 to 0.004 M, Km(Pyruvate) 0.000291 ± 1.4e-05 M, kcat/Km(Pyruvate) 6000 M^-1 s^-1, kcat 1.62 ± 0.02 s^-1
  Thiamine diphosphate + Pyruvate => CO2 + 2-(alpha-Hydroxyethyl)thiamine diphosphate; kcat 0.71 ± 0.01 s^-1, kcat/Km(Pyruvate) 6.4e+04 M^-1 s^-1, concentration(Pyruvate) 2e-07 to 0.004 M, Km(Pyruvate) 1.11e-05 ± 5e-07 M, concentration(Thiamine diphosphate) 0.0002 M
  Pyruvate + Thiamine diphosphate => 2-(alpha-Hydroxyethyl)thiamine diphosphate + CO2; kcat 1.23 ± 0.02 s^-1, concentration(Pyruvate) 2e-07 to 0.004 M, Km(Pyruvate) 4.9e-05 ± 4e-06 M, kcat/Km(Pyruvate) 2.5e+04 M^-1 s^-1, concentration(Thiamine diphosphate) 0.0002 M
  Pyruvate + Thiamine diphosphate => CO2 + 2-(alpha-Hydroxyethyl)thiamine diphosphate; Km(Pyruvate) 5.6e-05 ± 3e-06 M, kcat 0.96 ± 0.01 s^-1, concentration(Thiamine diphosphate) 0.0002 M, concentration(Pyruvate) 2e-07 to 0.004 M, kcat/Km(Pyruvate) 1.7e+04 M^-1 s^-1
  Thiamine diphosphate + Pyruvate => 2-(alpha-Hydroxyethyl)thiamine diphosphate + CO2; rate law Michaelis-Menten; recombinant; pH 7, 30 °C; concentration(Pyruvate) 0.001 M, kcat/Km(Thiamine diphosphate) 2e+04 M^-1 s^-1, Km(Thiamine diphosphate) 2.3e-05 ± 2e-06 M, kcat 0.46 ± 0.01 s^-1, concentration(Thiamine diphosphate) 4e-08 to 0.0002 M
  Pyruvate + Thiamine diphosphate => 2-(alpha-Hydroxyethyl)thiamine diphosphate + CO2; Km(Thiamine diphosphate) 2.1e-05 ± 2e-06 M, concentration(Pyruvate) 0.001 M, kcat 0.35 ± 0.01 s^-1, kcat/Km(Thiamine diphosphate) 1.7e+04 M^-1 s^-1, concentration(Thiamine diphosphate) 4e-08 to 0.0002 M
  Thiamine diphosphate + Pyruvate => CO2 + 2-(alpha-Hydroxyethyl)thiamine diphosphate; kcat 1.25 ± 0.01 s^-1, Km(Thiamine diphosphate) 5.6e-07 ± 4e-08 M, kcat/Km(Thiamine diphosphate) 2.232e+06 M^-1 s^-1, concentration(Pyruvate) 0.001 M, concentration(Thiamine diphosphate) 4e-08 to 0.0002 M
  Pyruvate + Thiamine diphosphate => CO2 + 2-(alpha-Hydroxyethyl)thiamine diphosphate; concentration(Thiamine diphosphate) 4e-08 to 0.0002 M, kcat/Km(Thiamine diphosphate) 1.77e+05 M^-1 s^-1, kcat 0.97 ± 0.01 s^-1, Km(Thiamine diphosphate) 5.5e-06 ± 3e-07 M, concentration(Pyruvate) 0.001 M
  Pyruvate + Thiamine diphosphate => 2-(alpha-Hydroxyethyl)thiamine diphosphate + CO2; kcat 0.45 ± 0.01 s^-1, concentration(Thiamine diphosphate) 4e-08 to 0.0002 M, concentration(Pyruvate) 0.001 M, Km(Thiamine diphosphate) 1.3e-05 ± 1e-06 M, kcat/Km(Thiamine diphosphate) 3.3e+04 M^-1 s^-1
  Pyruvate + Thiamine diphosphate => 2-(alpha-Hydroxyethyl)thiamine diphosphate + CO2; kcat 1.39 ± 0.02 s^-1, kcat/Km(Thiamine diphosphate) 4.81e+05 M^-1 s^-1, Km(Thiamine diphosphate) 2.9e-06 ± 2e-07 M, concentration(Thiamine diphosphate) 4e-08 to 0.0002 M, concentration(Pyruvate) 0.001 M
Geobacillus stearothermophilus: pyruvate dehydrogenase (acetyl-transferring) (EC 1.2.4.1), pdhA (P21873), pdhB (P21874), pdhA (P21873). Source: Reaction mechanism of the heterotetrameric (alpha2beta2) E1 component of 2-oxo acid dehydrogenase multienzyme complexes (PMID 12795594).
  Thiamine diphosphate + Pyruvate => CO2 + 2-(alpha-Hydroxyethyl)thiamine diphosphate; kcat 2.49 ± 0.03 s^-1, kcat/Km(Thiamine diphosphate) 0.95 M^-1 s^-1, concentration(Pyruvate) 2e-07 to 0.004 M, Km(Pyruvate) 0.000442 ± 9e-06 M, kcat 3.8 ± 0.02 s^-1, concentration(Thiamine diphosphate) 4e-08 to 0.0002 M, kcat/Km(Pyruvate) 0.009 M^-1 s^-1, Km(Thiamine diphosphate) 2.6e-06 ± 2e-07 M
Geobacillus stearothermophilus: pyruvate dehydrogenase (acetyl-transferring) (EC 1.2.4.1), pdhA (P21873), pdhB (P21874), pdhB (P21874). Source: Site-directed mutagenesis of a loop at the active site of E1 (alpha2beta2) of the pyruvate dehydrogenase complex. A possible common sequence motif (PMID 12603319).
  Thiamine diphosphate + Pyruvate => 2-(alpha-Hydroxyethyl)thiamine diphosphate + CO2; rate law Michaelis-Menten; recombinant; pH 7, 30 °C; concentration(Thiamine diphosphate) 0.0002 M, concentration(Pyruvate) 2e-07 to 0.004 M, Km(Pyruvate) 1.1e-06 ± 1e-07 M, kcat 0.48 ± 0.01 s^-1, kcat/Km(Pyruvate) 4.27e+05 M^-1 s^-1
  Thiamine diphosphate + Pyruvate => 2-(alpha-Hydroxyethyl)thiamine diphosphate + CO2; concentration(Pyruvate) 2e-07 to 0.004 M, kcat/Km(Pyruvate) 2.46e+05 M^-1 s^-1, concentration(Thiamine diphosphate) 0.0002 M, kcat 0.3 ± 0.01 s^-1, Km(Pyruvate) 1.2e-06 ± 1e-07 M
  Thiamine diphosphate + Pyruvate => 2-(alpha-Hydroxyethyl)thiamine diphosphate + CO2; concentration(Thiamine diphosphate) 0.0002 M, kcat 0.82 ± 0.01 s^-1, kcat/Km(Pyruvate) 1.3e+04 M^-1 s^-1, concentration(Pyruvate) 2e-07 to 0.004 M, Km(Pyruvate) 6.3e-05 ± 3e-06 M
  Thiamine diphosphate + Pyruvate => CO2 + 2-(alpha-Hydroxyethyl)thiamine diphosphate; kcat/Km(Pyruvate) 6.3e+04 M^-1 s^-1, concentration(Pyruvate) 2e-07 to 0.004 M, Km(Pyruvate) 8.8e-06 ± 6e-07 M, concentration(Thiamine diphosphate) 0.0002 M, kcat 0.55 ± 0.01 s^-1
  Thiamine diphosphate + Pyruvate => CO2 + 2-(alpha-Hydroxyethyl)thiamine diphosphate; kcat/Km(Pyruvate) 1.86e+05 M^-1 s^-1, concentration(Thiamine diphosphate) 0.0002 M, Km(Pyruvate) 2.1e-06 ± 2e-07 M, concentration(Pyruvate) 2e-07 to 0.004 M, kcat 0.38 ± 0.01 s^-1
  Thiamine diphosphate + Pyruvate => 2-(alpha-Hydroxyethyl)thiamine diphosphate + CO2; kcat 1.21 ± 0.02 s^-1, Km(Pyruvate) 6.6e-05 ± 4e-06 M, kcat/Km(Pyruvate) 1.9e+04 M^-1 s^-1, concentration(Pyruvate) 2e-07 to 0.004 M, concentration(Thiamine diphosphate) 0.0002 M
  Pyruvate + Thiamine diphosphate => CO2 + 2-(alpha-Hydroxyethyl)thiamine diphosphate; kcat 0.91 ± 0.02 s^-1, concentration(Thiamine diphosphate) 4e-08 to 0.0002 M, kcat/Km(Thiamine diphosphate) 4.2e+04 M^-1 s^-1, Km(Thiamine diphosphate) 2.1e-05 ± 2e-06 M, concentration(Pyruvate) 0.001 M
  Pyruvate + Thiamine diphosphate => 2-(alpha-Hydroxyethyl)thiamine diphosphate + CO2; Km(Thiamine diphosphate) 5.2e-06 ± 4e-07 M, kcat/Km(Thiamine diphosphate) 1.21e+05 M^-1 s^-1, kcat 0.62 ± 0.01 s^-1, concentration(Pyruvate) 0.001 M, concentration(Thiamine diphosphate) 4e-08 to 0.0002 M
  Pyruvate + Thiamine diphosphate => 2-(alpha-Hydroxyethyl)thiamine diphosphate + CO2; Km(Thiamine diphosphate) 3e-06 ± 1e-07 M, concentration(Thiamine diphosphate) 4e-08 to 0.0002 M, concentration(Pyruvate) 0.001 M, kcat 0.98 ± 0.01 s^-1, kcat/Km(Thiamine diphosphate) 3.26e+05 M^-1 s^-1
  Thiamine diphosphate + Pyruvate => CO2 + 2-(alpha-Hydroxyethyl)thiamine diphosphate; kcat 1.3 ± 0.01 s^-1, Km(Thiamine diphosphate) 2.7e-06 ± 1e-07 M, kcat/Km(Thiamine diphosphate) 4.75e+05 M^-1 s^-1, concentration(Thiamine diphosphate) 4e-08 to 0.0002 M, concentration(Pyruvate) 0.001 M
Geobacillus stearothermophilus: pyruvate dehydrogenase (acetyl-transferring) (EC 1.2.4.1), pdhA (P21873), pdhB (P21874), pdhB (P21874). Source: Reaction mechanism of the heterotetrameric (alpha2beta2) E1 component of 2-oxo acid dehydrogenase multienzyme complexes (PMID 12795594).
  Thiamine diphosphate + Pyruvate => 2-(alpha-Hydroxyethyl)thiamine diphosphate + CO2; recombinant; pH 7, 30 °C; concentration(Thiamine diphosphate) 4e-08 to 0.0002 M, kcat 0.48 ± 0.01 s^-1, kcat 0.46 ± 0.01 s^-1, Km(Thiamine diphosphate) 2.3e-05 ± 2e-06 M, kcat/Km(Thiamine diphosphate) 0.02 M^-1 s^-1, concentration(Pyruvate) 2e-07 to 0.004 M, Km(Pyruvate) 1.1e-06 ± 1e-07 M, kcat/Km(Pyruvate) 0.427 M^-1 s^-1
Homo sapiens: pyruvate dehydrogenase (acetyl-transferring) (EC 1.2.4.1), PDHA1 (P08559), PDHB (P11177). Source: Pyruvate dehydrogenase E1 alpha isoform in rat testis: cDNA cloning, characterization, and biochemical comparison of the recombinant testis and liver enzymes (PMID 9787790).
  Pyruvate + Thiamine diphosphate => CO2 + 2-(alpha-Hydroxyethyl)thiamine diphosphate; tissue liver; rate law Michaelis-Menten; recombinant; pH 7, 22 °C; concentration(Thiamine diphosphate) 0.0002 M, specific enz. activity 0.0001355 mol s^-1 g^-1, Km(Pyruvate) 2.6e-05 M, concentration(Pyruvate) 1e-06 to 6e-05 M
  Pyruvate + Thiamine diphosphate => 2-(alpha-Hydroxyethyl)thiamine diphosphate + CO2; tissue liver; rate law Michaelis-Menten; recombinant; pH 7, 22 °C; concentration(Thiamine diphosphate) 8e-08 to 4e-06 M, concentration(Pyruvate) 0.001 M, specific enz. activity 0.0001355 mol s^-1 g^-1, Km(Thiamine diphosphate) 1.5e-06 M
Rattus norvegicus: pyruvate dehydrogenase (acetyl-transferring) (EC 1.2.4.1).
  Pyruvate + Thiamine diphosphate => CO2 + 2-(alpha-Hydroxyethyl)thiamine diphosphate; rate law Michaelis-Menten; recombinant; pH 7, 22 °C; specific enz. activity 5.433e-05 mol s^-1 g^-1, Km(Thiamine diphosphate) 9e-07 M, concentration(Pyruvate) 0.001 M, concentration(Thiamine diphosphate) 8e-08 to 4e-06 M
Rattus norvegicus: pyruvate dehydrogenase (acetyl-transferring) (EC 1.2.4.1), Pdha2 (Q06437), PDHB (P11177), Pdha2 (Q06437). Source: Pyruvate dehydrogenase E1 alpha isoform in rat testis: cDNA cloning, characterization, and biochemical comparison of the recombinant testis and liver enzymes (PMID 9787790).
  Pyruvate + Thiamine diphosphate => 2-(alpha-Hydroxyethyl)thiamine diphosphate + CO2; tissue testis; rate law Michaelis-Menten; recombinant; pH 7, 22 °C; Km(Pyruvate) 2.04e-05 M, concentration(Pyruvate) 1e-06 to 6e-05 M, concentration(Thiamine diphosphate) 0.0002 M, specific enz. activity 5.433e-05 mol s^-1 g^-1